iEcolC_1368: Reactions with no subsystem
Organism: Escherichia coli ATCC 8739
13 reactions and 13 genes.

- UDP-N-acetyl-D-glucosamine => UDP-N-acetyl-D-galactosamine in the cytosol. UDP-N-acetylglucosamine 4-epimerase (EC 5.1.3.7, 5.1.3.2), encoded by gne. KEGG R00418; MetaNetX MNXR105027.
- H2O + UTP => H+ + Phosphate + UDP in the cytosol. Nucleoside-triphosphatase (UTP) (EC 3.6.1.39, 3.6.1.5, 3.1.3.2, 3.6.1.15), encoded by ntpd. KEGG R00159; MetaNetX MNXR101933.
- Galactosyl-glucosyl-inner core oligosaccharide lipid A + UDPglucose => Glucosyl-galactosyl-glucosyl-inner core oligosaccharide lipid A + H+ + UDP in the cytosol. Glucosyltransferase II (LPS core synthesis), encoded by rfaI. MetaNetX MNXR143138.
- Glucosyl-galactosyl-glucosyl-inner core oligosaccharide lipid A + UDPglucose => Glucosyl-glucosyl-galactosyl-glucosyl-inner core oligosaccharide lipid A + H+ + UDP in the cytosol. Glucosyltransferase III (LPS core synthesis), encoded by EcolC_0085. MetaNetX MNXR143139.
- ATP + Heptosyl-phospho-heptosyl-heptosyl-kdo2-lipidA => ADP + H+ + Phospho-heptosyl-phospho-heptosyl-heptosyl-kdo2-lipidA in the cytosol. LPS heptose kinase II (LPS core synthesis), encoded by rfaY. MetaNetX MNXR138512.
- (S)-3-Hydroxyisobutyryl-CoA + H2O => 3-Hydroxy-2-methylpropanoate + CoA + H+ in the cytosol. 3-hydroxyisobutyryl-CoA hydrolase (EC 3.1.2.4), encoded by EcolC_3804. MetaNetX MNXR137943.
- 2-Octaprenyl-6-methoxy-1,4-benzoquinone + S-Adenosyl-L-methionine => 2-Octaprenyl-3-methyl-6-methoxy-1,4-benzoquinone + S-Adenosyl-L-homocysteine + H+ in the cytosol. URFGTT (EC 2.1.1.163, 2.1.1.201), encoded by EcolC_4175. Rhea 26464, 26463; KEGG R04990; MetaNetX MNXR105158.
- Arabino-3-hexulose-6-P => D-Fructose 6-phosphate in the cytosol. Arabino-3-hexulose-6-P Isomerase, encoded by EcolC_1650. MetaNetX MNXR95621.
- CTP + Glycerol 3-phosphate + H+ => CDPglycerol C12H19N3O13P2 + Diphosphate in the cytosol. Glycerol-3-phosphate cytidylyltransferase (EC 2.7.7.39), encoded by EcolC_3377. Rhea 13361, 13364; KEGG R00856; MetaNetX MNXR99872.
- UDP-N-acetyl-D-glucosamine => UDP-N-acetyl-D-galactosamine in the cytosol. UDP-N-acetylglucosamine 4-epimerase (EC 5.1.3.7, 5.1.3.2), encoded by EcolC_1599 or EcolC_3183. KEGG R00418; MetaNetX MNXR105027.
- FAD + L-Malate => FADH2 + Oxaloacetate in the cytosol. (S)-Malate:(acceptor) oxidoreductase (EC 1.1.5.4), encoded by EcolC_1440. Rhea 31291, 31292; KEGG R01257; MetaNetX MNXR97508.
- 2-Demethylmenaquinone 8 + S-Adenosyl-L-methionine => S-Adenosyl-L-homocysteine + H+ + Menaquinone 8 in the cytosol. S-adenosylmethione:2-demethylmenaquinone methyltransferase, encoded by EcolC_4175. MetaNetX MNXR95823.
- O2 + Phenylpyruvate => 2-Hydroxyphenylacetate + CO2 in the cytosol. Phenylpyruvate:oxygen oxidoreductase (hydroxylating,decarboxylating) (EC 1.13.11.27), encoded by EcolC_3803. Rhea 31107, 31109; KEGG R01372; MetaNetX MNXR126511.